# CEROID LIPOFUSCINOSIS, NEURONAL, 6
Organism: Homo sapiens
Source: DisGeNet, disease

Members (6):
1. CLN6, GSK3B, MAPK1, MAPK3, STX6, SYP